oxtr (ZFIN:ZDB-GENE-110805-2)
Organism: Danio rerio
Type: Gene Ontology causal activity model

Annotated activities:
- oxtra acts causally upstream of or within positive regulation of angiogenesis [mutant phenotype: PMID 22014522]
- oxtra acts causally upstream of or within neurohypophysis morphogenesis [mutant phenotype: PMID 22014522]